Atg4b: innate immunity interactions
Curated in InnateDB. Organism: Mus musculus.

- Atg4b interacts with Gbp7 (physical association). affinity chromatography technology, PMID 21551061; anti tag coimmunoprecipitation, epithelial cell, cervical cancer cell line, PMID 21551061
- Atg4b interacts with Map1lc3a (physical association). pull down, T cell, T-cell lymphoma cell, PMID 14530254; affinity chromatography technology, PMID 18083104
- Gbp5 interacts with Atg4b (physical association; Gbp5 dna). anti tag coimmunoprecipitation, epithelial cell, cervical cancer cell line, PMID 21551061
- Gbp6 interacts with Atg4b (physical association). anti tag coimmunoprecipitation, epithelial cell, cervical cancer cell line, PMID 21551061